S-adenosyl-L-methionine biosynthesis

Source: MetaCyc pathway diagram

Processes:
1. met + H2O + ATP => SAM + diphosphate + phosphate
   catalysed by: Sam1 (needs or is activated by SAM, Mg2+, K+) (inhibited by trifluoromethionine, GTP, diphosphate, (2S,4Z)-2-aminohex-4-enoate, triphosphate, cycloleucine, SAM, (2S)-2-aminohex-4-ynoate); methionine adenosyltransferase (inhibited by SAM, diphosphate); methionine adenosyltransferase [cytoplasm] (needs or is activated by ammonium [cytoplasm], K+ [cytoplasm], Mg2+ [cytoplasm], Co2+ [cytoplasm], Mn2+ [cytoplasm]) (inhibited by triphosphate [cytoplasm], cycloleucine [cytoplasm], ADP [cytoplasm], phosphate [cytoplasm], GTP [cytoplasm], diphosphate [cytoplasm], L-ethionine [cytoplasm], SAM [cytoplasm], CTP [cytoplasm]); SAMS2; Sam-1; MetK; MetK (needs or is activated by Mg2+, K+) (inhibited by diphosphate, triphosphate, SAM, adenylyl-imidodiphosphate, L-norleucine, UO2+, diimidotriphosphate, 3-(sulfanylcarbamoyl)-L-alanine, phosphate); Sam2; MetK (needs or is activated by Mg2+, K+)

Identifier: SAM-PWY
